Relations of Homo sapiens VKORC1L1 in Comparative Toxicogenomics Database, through Pathway Commons
Gene-to-gene relations here were derived automatically, often by joining two papers through a shared chemical. They need not mean that one gene acts on the other.

VKORC1L1 changes the state of F9 [PMID 29581108].
VKORC1L1 controls consumption of phylloquinone [PMID 29581108]; vitamin K epoxide [PMID 23710884, 23928358, 29581108].
VKORC1L1 has its state changed by CYP2C9 [PMID 25986145, 29581108]; VKORC1 [PMID 25986145, 29581108].
VKORC1L1 is affected by (-)-epigallocatechin 3-gallate [PMID 22079256]; 2-methylcholine [PMID 21179406]; 4-hydroxycoumarin [PMID 29581108]; Bisphenol B [PMID 34186270]; Brodifacoum [PMID 29581108]; Bromadiolone [PMID 29581108]; Coumachlor [PMID 29581108]; Coumatetralyl [PMID 29581108]; N(alpha)-methyl-L-tryptophan [PMID 31054353]; acenocoumarol [PMID 29581108]; all-trans-retinoic acid [PMID 33167477]; aristolochic acid A [PMID 33212167]; benzo[a]pyrene diol epoxide I [PMID 19150397, 20018196]; bisphenol A [PMID 29275510, 37894381]; bisphenol F [PMID 34186270]; dicoumarol [PMID 29581108]; ethanol [PMID 29432896]; ethyl methanesulfonate [PMID 23649840]; fluindione [PMID 29581108]; formaldehyde [PMID 23649840]; ivermectin [PMID 32959892]; menadione [PMID 20044591]; methyl methanesulfonate [PMID 23649840]; nickel atom [PMID 25583101]; phenindione [PMID 29581108].
VKORC1L1 is affected by phenprocoumon [PMID 29581108]; potassium chromate [PMID 22079256]; testosterone [PMID 33359661]; warfarin [PMID 23710884, 23928358, 29581108].